Angpt2 (MGI:MGI:1202890)
GO-CAM causal activity model. Organism: Mus musculus.

Annotated activities:
- Angpt2 acts causally upstream of or within angiogenesis [genetic interaction: PMID 16778080]
- Angpt2 acts causally upstream of or within cell surface receptor protein tyrosine kinase signaling pathway [author statement supported by traceable reference: PMID 8384837]
- Angpt2 acts causally upstream of or within endoderm development [author statement supported by traceable reference: PMID 10051567]
- Angpt2 acts causally upstream of or within negative regulation of angiogenesis [direct assay: PMID 9204896]
- Angpt2 acts causally upstream of or within negative regulation of cell-substrate adhesion [direct assay: PMID 9846489]
- Angpt2 acts causally upstream of or within blood vessel morphogenesis [mutant phenotype: PMID 15579434]
- Angpt2 acts causally upstream of or within Tie signaling pathway [author statement supported by traceable reference: PMID 28179430]
- Angpt2 acts causally upstream of or within gene expression [sequence orthology: PMID 28179430]
- Angpt2 has protein binding; input Svep1 [physical interaction: PMID 28179430]
- Angpt2 has protein binding; input Tek [physical interaction: PMID 9204896]
- Angpt2 has receptor antagonist activity; input Tie1 [author statement supported by traceable reference: PMID 28179430]
- Angpt2 has vascular endothelial growth factor receptor binding [author statement supported by traceable reference: PMID 10051567]